Relations of Homo sapiens INPP5E in Recon X, through Pathway Commons
The pairs below are inferred automatically from reactions and complexes. Any citations are for those, not for the pair itself.

INPP5E catalyses a step that follows the step catalysed by HCST [PMID 2174051, 7624799, 7713498, 8246984, 9113989, 10358929 and 2 more]; ITPKA [PMID 1654894, 2906139, 7721860, 8006039, 8013665, 8530088 and 7 more]; ITPKC [PMID 1654894, 2906139, 7721860, 8006039, 8013665, 8530088 and 7 more]; PI4K2A [PMID 7721860, 7761412, 9211928, 9367159, 10358929, 10764818 and 1 more]; PI4KB [PMID 7721860, 7761412, 9211928, 9367159, 10358929, 10764818 and 1 more]; PIK3CA [PMID 2174051, 7624799, 7713498, 8246984, 9113989, 10358929 and 4 more]; PIK3CB [PMID 2174051, 7624799, 7713498, 8246984, 9113989, 10358929 and 5 more]; PIK3CD [PMID 2174051, 7624799, 7713498, 8246984, 9113989, 10358929 and 3 more]; PIK3CG [PMID 2174051, 7624799, 7713498, 8246984, 9113989, 10358929 and 4 more]; PIK3R1 [PMID 2174051, 7624799, 7713498, 8246984, 9113989, 10358929 and 4 more]; PIK3R2 [PMID 2174051, 7624799, 7713498, 8246984, 9113989, 10358929 and 3 more]; PIK3R3 [PMID 2174051, 7624799, 7713498, 8246984, 9113989, 10358929 and 5 more]; PIK3R5 [PMID 2174051, 7624799, 7713498, 8246984, 9113989, 10358929 and 3 more]; PLCB3 [PMID 1644792, 2167438, 2906139, 7607669, 7612006, 7633416 and 27 more]; PLCB4 [PMID 1644792, 2167438, 2906139, 7607669, 7612006, 7633416 and 27 more]; PLCD1 [PMID 1644792, 2167438, 2906139, 7607669, 7612006, 7633416 and 27 more]; PLCD3 [PMID 1644792, 2167438, 2906139, 7607669, 7612006, 7633416 and 27 more]; PLCD4 [PMID 1644792, 2167438, 2906139, 7607669, 7612006, 7633416 and 27 more]; PLCE1 [PMID 1644792, 2167438, 2906139, 7607669, 7612006, 7633416 and 27 more]; PLCG1 [PMID 1644792, 2167438, 2906139, 7607669, 7612006, 7633416 and 27 more]; PLCG2 [PMID 1644792, 2167438, 2906139, 7607669, 7612006, 7633416 and 27 more]; PLCH1 [PMID 1644792, 2167438, 2906139, 7607669, 7612006, 7633416 and 27 more]; PLCH2 [PMID 1644792, 2167438, 2906139, 7607669, 7612006, 7633416 and 27 more]; PLCL1 [PMID 1644792, 2167438, 2906139, 7607669, 7612006, 7633416 and 27 more]; PLCXD2 [PMID 1644792, 2167438, 2906139, 7607669, 7612006, 7633416 and 27 more].
INPP5E catalyses a step that follows the step catalysed by PLCZ1 [PMID 1644792, 2167438, 2906139, 7607669, 7612006, 7633416 and 27 more].
INPP5E catalyses a step that precedes the step catalysed by HCST [PMID 7624799, 7713498, 7721860, 7761412, 8246984, 9113989 and 5 more]; INPP1 [PMID 2906139, 7721860, 8006039, 8013665, 8390685, 8530088 and 6 more]; PIK3C2A [PMID 7624799, 7713498, 7721860, 7761412, 8246984, 8634694 and 12 more]; PIK3C2B [PMID 7624799, 7713498, 7721860, 7761412, 8246984, 9113989 and 5 more]; PIK3C2G [PMID 7624799, 7713498, 7721860, 7761412, 8246984, 8634694 and 13 more]; PIK3CA [PMID 7624799, 7713498, 7721860, 7761412, 8246984, 9113989 and 5 more]; PIK3CB [PMID 7624799, 7713498, 7721860, 7761412, 8246984, 9113989 and 5 more]; PIK3CD [PMID 7624799, 7713498, 7721860, 7761412, 8246984, 9113989 and 5 more]; PIK3CG [PMID 7624799, 7713498, 7721860, 7761412, 8246984, 9113989 and 5 more]; PIK3R1 [PMID 7624799, 7713498, 7721860, 7761412, 8246984, 9113989 and 5 more]; PIK3R2 [PMID 7624799, 7713498, 7721860, 7761412, 8246984, 9113989 and 5 more]; PIK3R3 [PMID 7624799, 7713498, 7721860, 7761412, 8246984, 9113989 and 5 more]; PIK3R5 [PMID 7624799, 7713498, 7721860, 7761412, 8246984, 9113989 and 5 more]; PLCB3 [PMID 1644792, 2167438, 7607669, 7612006, 7633416, 7721860 and 20 more]; PLCB4 [PMID 1644792, 2167438, 7607669, 7612006, 7633416, 7721860 and 20 more]; PLCD1 [PMID 1644792, 2167438, 7607669, 7612006, 7633416, 7721860 and 20 more]; PLCD3 [PMID 1644792, 2167438, 7607669, 7612006, 7633416, 7721860 and 20 more]; PLCD4 [PMID 1644792, 2167438, 7607669, 7612006, 7633416, 7721860 and 20 more]; PLCE1 [PMID 1644792, 2167438, 7607669, 7612006, 7633416, 7721860 and 20 more]; PLCG1 [PMID 1644792, 2167438, 7607669, 7612006, 7633416, 7721860 and 20 more]; PLCG2 [PMID 1644792, 2167438, 7607669, 7612006, 7633416, 7721860 and 20 more]; PLCH1 [PMID 1644792, 2167438, 7607669, 7612006, 7633416, 7721860 and 20 more]; PLCH2 [PMID 1644792, 2167438, 7607669, 7612006, 7633416, 7721860 and 20 more]; PLCL1 [PMID 1644792, 2167438, 7607669, 7612006, 7633416, 7721860 and 20 more]; PLCXD2 [PMID 1644792, 2167438, 7607669, 7612006, 7633416, 7721860 and 20 more].
INPP5E catalyses a step that precedes the step catalysed by PLCZ1 [PMID 1644792, 2167438, 7607669, 7612006, 7633416, 7721860 and 20 more].
INPP5E controls consumption of 1-phosphatidyl-1D-myo-inositol 3,4,5-trisphosphate(7-) [PMID 10358929]; 1-phosphatidyl-1D-myo-inositol 4,5-bisphosphate [PMID 7721860, 7761412, 10764818, 12915445]; 1D-myo-inositol 1,3,4,5-tetrakisphosphate(8-) [PMID 2906139, 7721860, 8006039, 8013665, 8530088, 8769125 and 5 more]; 1D-myo-inositol 1,4,5-trisphosphate(6-) [PMID 2906139, 7721860, 8006039, 8013665, 8530088, 8769125 and 5 more].
INPP5E controls production of 1-phosphatidyl-1D-myo-inositol 3,4-bisphosphate(5-) [PMID 10358929]; 1-phosphatidyl-1D-myo-inositol 4-phosphate(3-) [PMID 7721860, 7761412, 10764818, 12915445]; 1D-myo-inositol 1,3,4-trisphosphate(6-) [PMID 2906139, 7721860, 8006039, 8013665, 8530088, 8769125 and 5 more]; 1D-myo-inositol 1,4-bisphosphate(4-) [PMID 2906139, 7721860, 8006039, 8013665, 8530088, 8769125 and 5 more].